Candidate Homo sapiens genes, from OCR of the figure and alias matching: TLR4, TRAF6, MYD88, TBK1, SRC, SYK, IRF3, FOS

Caption: Putative inhibitory pathway of LPS-activated inflammatory signaling responses by peptide K5.
Paper: Nanostructured, Self-Assembling Peptide K5 Blocks TNF-α and PGE2 Production by Suppression of the AP-1/p38 Pathway. Woo Seok Yang, et al. Mediators Inflamm. 2012;2012:489810. PMC3270444, F5
Pathway figure: Putative inhibitory pathway of LPS-activated inflammatory signaling responses by peptide K5
